MNXR160843: Phospholipase A2 (20:5(5Z,8Z,11Z,14Z,17Z)/18:2(9Z,12Z)) (PA)

Reaction: 1-(5Z,8Z,11Z,14Z,17Z)-Eicosapentaenoyl-sn-glycerol-3-phosphate + (9Z,12Z)-octadecadienoate = 1-5,8,11,14,17-eicosapentaenoyl-2-9,12-octadecadienoyl-sn-glycerol-3-phosphate + H2O
Not balanced or not checked.
Compounds:
- 1-(5Z,8Z,11Z,14Z,17Z)-Eicosapentaenoyl-sn-glycerol-3-phosphate (MNXM1091660; biggM:1eicos58111417eg3p)
- (9Z,12Z)-octadecadienoate (MNXM1108069; chebi:30245), C18H31O2, charge -1, SMILES CCCCC/C=C\C/C=C\CCCCCCCC(=O)[O-]
- 1-5,8,11,14,17-eicosapentaenoyl-2-9,12-octadecadienoyl-sn-glycerol-3-phosphate (MNXM1093577; biggM:pa205n3182n6)
- H2O (WATER; mnx:WATER), H2O, charge 0, SMILES [H]O[H]

The same reaction in each source database:
- BiGG PLA2PA_EPA_LNA_c (Phospholipase A2 (20:5(5Z,8Z,11Z,14Z,17Z)/18:2(9Z,12Z)) (PA)): H+ + Linoleic acid (all cis C18:2) n-6 + 1-(5Z,8Z,11Z,14Z,17Z)-Eicosapentaenoyl-sn-glycerol-3-phosphate = H2O H2O + 1-5,8,11,14,17-eicosapentaenoyl-2-9,12-octadecadienoyl-sn-glycerol-3-phosphate
